Equation: (S)-2,3-epoxysqualene = shionone
Participants:
- (S)-2,3-epoxysqualene: CHEBI:15441; formula C30H50O, charge 0; SMILES CC(C)=CCC/C(C)=C/CC/C(C)=C/CC/C=C(\C)CC/C=C(\C)CC[C@@H]1OC1(C)C
- shionone: CHEBI:63459; formula C30H50O, charge 0; SMILES CC(C)=CCC[C@]1(C)CC[C@]2(C)[C@H]3CC[C@@]4(C)[C@@H](CCC(=O)[C@@H]4C)[C@]3(C)CC[C@@]2(C)C1
Reaction SMILES (left to right): CC(C)=CCC/C(C)=C/CC/C(C)=C/CC/C=C(\C)CC/C=C(\C)CC[C@@H]1OC1(C)C>>[H][C@]12CC[C@]3(C)[C@@H](C)C(=O)CC[C@@]3([H])[C@]1(C)CC[C@@]1(C)C[C@](C)(CCC=C(C)C)CC[C@@]12C
Status: approved, chemically balanced.

Enzymes curated in Swiss-Prot (1 proteins, 1 organisms):
- Aster tataricus (Tartarian aster): SHS1 (F8WQD0; experimental; PMID:21377465)

Literature: PMID:21377465

Enzyme classification: EC 5.4.99.46, shionone synthase
Cross-references: KEGG R09906; MetaCyc RXN-12841
Rhea entry RHEA:31847.
